Putative myosin light chain kinase 3 (gene MYLK3, UniProt Q32MK0, HMDBP08765, locus 16q11.2); also called Cardiac-MyBP-C-associated Ca/CaM kinase

Organism: Homo sapiens
EC: 2.7.11.18
General function: Involved in protein serine/threonine kinase activity
Specific function: May play a role in smooth muscle contraction
Domains: Pkinase (PF00069)

Associated metabolites
Magnesium; Calcium; Adenosine triphosphate; ADP

Gene Ontology
Function: catalytic activity; protein serine/threonine kinase activity; protein kinase activity; atp binding; adenyl ribonucleotide binding; adenyl nucleotide binding; purine nucleoside binding; nucleoside binding; kinase activity; transferase activity; binding; transferase activity, transferring phosphorus-containing groups
Process: metabolic process; protein amino acid phosphorylation; phosphorylation; phosphate metabolic process; phosphorus metabolic process; cellular metabolic process

References
PMID 15489334, PMID 16959974, PMID 15616553